Caption: Glutathione dependent and independent ferroptosis axis. Ferroptosis-cell death is dependent of accumulation of lipid peroxides in the membrane leading to its disruption and cell bubbling (photography representing xCT-KO cells dying by ferroptosis). GSH-dependent axis follows cysteine-dependent import via xCT and GSH synthesis. Some of up-to-date known inhibitors of xCT are erastin, imidazole ketone erastin (IKE), high extracellular glutamate but also sorafenib or sulfasalazine (SSZ). Cysteine is the rate limiting component of GSH synthesis via glutamate-cysteine ligase (GCL). This GSH biosynthesis can be inhibited by buthionine sulfoximine (BSO). GSH can be reduced via GSH reductase (GR) and then used as a cofactor by GSH peroxidase 4 (GPX4) to detoxify lipids peroxides. GPX4 can be inhibited by different inhibitors such as RSL3, ML210, and FIN56 to induce ferroptosis. GSH-independent axis follows detoxification of lipid peroxides by ubiquinol leading to its oxidation to ubiquinone. Ferroptosis suppressor protein 1 (FSP1) is responsible of the regeneration of ubiquinone to ubiquinol and can be interrupted by “inhibitor of FSP1” (iFSP1). Acetyl-CoA is a precursor of ubiquinol and mevalonate pathway. Cysteine is potentially implicated in ubiquinol synthesis via pantothenate pathway which uses cysteine for acetyl-coA synthesis. Pantothenate synthesis is inhibited by pantothenate kinase inhibitors (PanKi).
Paper: Cysteine Depletion, a Key Action to Challenge Cancer Cells to Ferroptotic Cell Death. Boutaina Daher, et al. Front Oncol. 2020;10:723. PMC7221143, F2
Pathway figure: Glutathione dependent and independent ferroptosis axis
